Nuclear receptor subfamily 0 group B member 2 (NR0B2, UniProt Q15466)

Organism: Homo sapiens

Function:
Acts as a transcriptional regulator. Acts as a negative regulator of receptor-dependent signaling pathways. Specifically inhibits transactivation of the nuclear receptor with whom it interacts. Inhibits transcriptional activity of NEUROD1 on E-box-containing promoter by interfering with the coactivation function of the p300/CBP-mediated trancription complex for NEUROD1.

Regulation:
Bile acid receptor activates (+) Nuclear receptor subfamily 0 group B member 2
Nuclear receptor subfamily 0 group B member 2 inhibits (-) Cholesterol 7-alpha-monooxygenase